# CD23 signalling
Organism: Homo sapiens
Source: CellChatDB v2

Ligand -> receptor pairs (+ joins subunits):
1. FCER2 -> ITGAM+ITGB2 (cell-cell contact; PMID 7621072)
2. FCER2 -> ITGAX+ITGB2 (cell-cell contact; PMID 7621072)
3. FCER2 -> ITGAV+ITGB3 (cell-cell contact; PMID 10037797)
4. FCER2 -> CR2 (cell-cell contact; PMID 16785534)

Ligand-side genes: FCER2 (Low affinity immunoglobulin epsilon Fc receptor)
Receptor genes: CR2 (Complement receptor type 2); ITGAM (Integrin alpha-M); ITGAV (Integrin alpha-V); ITGAX (Integrin alpha-X); ITGB2 (Integrin beta-2); ITGB3 (Integrin beta-3)